Possible Homo sapiens genes, matched automatically to the figure's text: MAVS, VDAC1, IFNA1, SLC25A6

Caption: Model for the molecular bridge of the pro-apoptotic and anti-interferon functions of PB1-F2. MAVS is an important mediator of the type I IFN production pathway. It has also been shown that MAVS has a negative regulatory effect on VDAC1-mediated apoptosis. PB1-F2 affects MAVS-mediated IFN production by possibly binding to MAVS, which may have two effects: (1) the inhibition of the type I IFN response and (2) the lifting of the inhibitory effect of MAVS on VDAC1-mediated cell death. Please see text for further details and discussion. Please note: drawing is not to scale.
Paper: The influenza A virus protein PB1-F2. Zsuzsanna T Varga, et al. Virulence. 2011 Nov-Dec;2(6):542-546. PMC3260547, F3
Pathway figure: Model for the molecular bridge of the pro-apoptotic and anti-interferon functions of PB1-F2
